BioModels MODEL1203220000: Mol2013 - Leishmania macrophage signaling network (part 1 of 2)

Created by The MathWorks, Inc. SimBiology tool, Version 3.3

Compartments: cytoplasm (size 1); nucleus (size 1)

Species
- CD14: symbol mw68f058f9_e632_469e_a51e_b0641d5ac5f1; in cytoplasm; initial 0.9
- TLR4: symbol mw589e86be_36cb_41e1_bccf_93824d618644; in cytoplasm; initial 0.38
- MyD88: symbol mw389efde0_d330_42e0_b68c_cb0cfbf8a3c9; in cytoplasm; initial 0.56
- IRAK4/1: symbol mw86470798_a991_412f_a9bb_574001df871d; in cytoplasm; initial 0.6
- TNF: symbol mw4535fcdd_0cf2_4ee4_8d52_eadd3c4fec92; in cytoplasm; initial 0.8
- TNFR: symbol mwab7d0cf5_ee7e_4d3f_998c_12cbba7a31e4; in cytoplasm; initial 0.61
- TRAF-6: symbol mwde9f266b_e891_41cb_ab2a_d5dad0ab0679; in cytoplasm; initial 0.16
- TRADD: symbol mwaba648c3_0fbe_4730_9665_1ce08e8daea5; in cytoplasm; initial 0.41
- CASP: symbol mwa8f3c19d_88cf_4373_a806_3c37c805573e; in cytoplasm; initial 0.42
- IL-1: symbol mwc2026454_debe_4dec_876b_cf45ed2b5901; in cytoplasm; initial 0.78
- IL-1R: symbol mw204f32b2_a550_4b65_8b2c_2946cfd8e651; in cytoplasm; initial 0.53
- TRAF-2: symbol mw620c50fb_bae0_412a_85fa_a5ca89b690e4; in cytoplasm; initial 0.39
- ECSIT: symbol mwb93254c9_4f08_4834_a49a_cae881a3daa1; in cytoplasm; initial 0.36
- TAB2: symbol mw8da7aebf_15e8_41a1_a54c_9f9794270ec6; in cytoplasm; initial 0.46
- TAK1: symbol mw3abf9361_f0f4_4fae_8352_be1aac0e23d3; in cytoplasm; initial 0.56
- NIK: symbol mw36ff1d07_7172_419c_9450_11c0a0de000b; in cytoplasm; initial 0.56
- MKK4/7: symbol mwd8813764_c58d_48d0_b17a_5d127ce67f8a; in cytoplasm; initial 0.26
- MKK3/6: symbol mw6c0fac8e_7303_4327_b5c9_958d5c86fa7e; in cytoplasm; initial 0.6551
- RIP: symbol mwbffc13a2_e7b8_4066_8a4f_a80e633fbf72; in cytoplasm; initial 0.68
- ASK1: symbol mw5426f38e_7b56_4f4f_a7af_ee3da82fffea; in cytoplasm; initial 0.6271
- MAP4K5: symbol mw6aae3358_8470_416f_bff0_fbcaa50cd01d; in cytoplasm; initial 0.1
- p38 [cytoplasm]: symbol mwe7fa13a8_2948_49c5_a55a_52df07e4dbe5; initial 0.36
- JNK [cytoplasm]: symbol mwa39e55d4_644b_4621_ae08_d705665747c4; initial 0.45
- IKK: symbol mw83e2dffc_8cc7_439a_8b81_7c3f2ce51148; in cytoplasm; initial 0.32
- IkB/NF-kappa B: symbol mwde2b45ce_a69b_4b42_bc20_0deb7cac2795; in cytoplasm; initial 0.56
- MAPK3K8 [cytoplasm]: symbol mw7e47a4ac_214b_4cb1_aaaf_efe0fc3b80ea; initial 0.66
- PAK-1/2: symbol mw4a5a8c20_aac7_45ad_bce5_732262d8e390; in cytoplasm; initial 0.46
- MEKK1: symbol mwc4c0407b_9cc0_4fa2_9dac_d7333e85e4ab; in cytoplasm; initial 0.4
- EGF: symbol mw2fdc8ce9_a7a6_43ca_add9_b01a6d34ccac; in cytoplasm; initial 0.78
- EGF_EGFR: symbol mwca4c87e3_b7b1_4b22_a51c_e839f38eca0c; in cytoplasm; initial 0.627
- EGF_EGFR_EGF_EGFR: symbol mwbbb6dcea_041f_4e15_a536_ad38338827e4; in cytoplasm; initial 0.64
- GRB-2: symbol mwd3984f38_00c1_4e75_aead_6fe5b43b9a41; in cytoplasm; initial 0.67
- FGF: symbol mwdddea9e9_1e3a_4bc4_8a75_ab4efcc729c2; in cytoplasm; initial 0.78
- FGF_FGFR: symbol mw120f93d0_5277_4a5d_86d0_47b9dfb0e8c1; in cytoplasm; initial 0.52
- FGF_FGFR_FGF_FGFR: symbol mw28f092b3_9243_4bd8_aa6f_cedef9e3a6b3; in cytoplasm; initial 0.037
- PDGF: symbol mw311fccb1_96a3_439d_ba48_67f4e88e6b73; in cytoplasm; initial 0.78
- PDGF_PDGFR: symbol mw45eb5e42_e766_4d1f_9aa5_c613c1472548; in cytoplasm; initial 0.52
- PDGF_PDGFR_PDGF_PDGFR: symbol mw48b8edd7_265d_40ce_b4b1_d698919f2147; in cytoplasm; initial 0.02
- GRB-2_SOS: symbol mw52382c73_2da6_4835_9e4d_76377fc99ffe; in cytoplasm; initial 0.472
- Ras-GDP: symbol mwc9492335_5ba3_4285_8ac4_d59cf43410d9; in cytoplasm; initial 0.59
- Ras-GTP: symbol mw200750a1_12a1_449b_a057_119a8b08429b; in cytoplasm; initial 0.64
- Raf: symbol mwc753e46c_8fc5_4702_8306_5cc366e33a31; in cytoplasm; initial 0.152
- PLC-gamma: symbol mwc9fd6842_66be_454e_a3db_90acddbb7818; in cytoplasm; initial 0.56
- PIP2: symbol mw59a56f43_44b1_40ca_8614_27b249c3b7df; in cytoplasm; initial 0.64
- DAG: symbol mw2b60f0f5_3e7e_4414_8179_f556e6411b8c; in cytoplasm; initial 0.732
- PKC: symbol mwd35b5a6c_a291_4d09_83ae_c4741b8e70e0; in cytoplasm; initial 0.68
- PI3K: symbol mw83b7fb74_6820_47d6_8dc7_1c6fa865f296; in cytoplasm; initial 0.22
- PI3Ka: symbol mwdc638aeb_0b47_4212_a1dd_918ea2da0212; in cytoplasm; initial 0.348
- PIP3: symbol mw84260725_e9f3_4867_b521_43b35d0f7ca9; in cytoplasm; initial 0.4772
- PDK1: symbol mwcf6d77b9_4f94_4cdc_9988_97e570b85ad1; in cytoplasm; initial 0.525
- MEK: symbol mw9e3b1d43_8855_4105_9daa_032e54d4015a; in cytoplasm; initial 0.4
- MEKp: symbol mw1153dbec_2f78_48c6_95c2_3b6bc91ee6b2; in cytoplasm; initial 0.16
- MEKpp: symbol mw37aed6bd_57c1_480a_a95e_2abb24130e8b; in cytoplasm; initial 0.11
- ERK1/2 [cytoplasm]: symbol mw6ea337f1_d5b7_4ac5_abb8_423c3054ec6a; initial 0.231
- p38 [nucleus]: symbol mw7e9aa052_15aa_4c07_83ce_28df3a1cdfa1; initial 0.42
- c-fos: symbol mw9635ddd6_5252_48e8_b38c_d537ca35a8ec; in nucleus; initial 0
- JNK [nucleus]: symbol mw8556671d_17dc_40c5_9089_f753b6cb7551; initial 0.431
- c-Jun: symbol mw55487173_6717_4539_99ef_c972acea4c27; in nucleus; initial 0
- MAPK3K8 [nucleus]: symbol mwa47ba545_892c_4b59_8779_d4e6d26d6f6c; initial 0.61
- AP-1: symbol mwd7292a30_7bb3_420e_865b_b7dc81bf94f6; in nucleus; initial 0
- NF-kappa B: symbol mw46ffa59d_b34b_4281_83b9_e5889aa54d5e; in nucleus; initial 0
- ERK1/2 [nucleus]: symbol mwe0fc95b3_77c3_46a4_8b15_cab561007ae2; initial 0.39
- Elk: symbol mw2412ee7b_8057_42fb_afe9_bed216a92367; in nucleus; initial 0.62
- SRF: symbol mw02b2de67_caaf_4e23_a554_d473d7fff31a; in nucleus; initial 0.53

Reactions
1. mw8b84084d_e24a_4e60_b60c_543f0ae712c8: CD14 => TLR4
   modifier: CD14
   rate = mwe381aeb6_184a_4a96_8368_fb710103531f * mw68f058f9_e632_469e_a51e_b0641d5ac5f1
   with mwe381aeb6_184a_4a96_8368_fb710103531f (Kf1) = 2.01 1/second
2. mw6d68bca4_b597_4a0c_a290_a99d065dd6b7: TLR4 => MyD88
   modifier: TLR4
   rate = mwacc2e1da_c0b5_4846_97d1_7625b528d739 * mw589e86be_36cb_41e1_bccf_93824d618644
   with mwacc2e1da_c0b5_4846_97d1_7625b528d739 (Kf2) = 0.41 1/second
3. mw2e7123b0_58a9_4713_886d_7c38fdb4a5f4: MyD88 => IRAK4/1
   modifier: MyD88
   rate = mw50950615_6337_4c4b_8cdf_d4e2a37a5b3d * mw389efde0_d330_42e0_b68c_cb0cfbf8a3c9 / (mw2f078793_9765_42fe_998a_82d1fa349918 + mw389efde0_d330_42e0_b68c_cb0cfbf8a3c9)
   with mw50950615_6337_4c4b_8cdf_d4e2a37a5b3d (Vm3) = 1.12 nanomole/second, mw2f078793_9765_42fe_998a_82d1fa349918 (Km3) = 4.6 nanomole
4. mwe38f37aa_0912_43ba_bfdb_12307a5099c0: IRAK4/1 => TRAF-6
   modifier: IRAK4/1
   rate = mwe7780a86_7d44_4755_b877_e1157b1cafc5 * mw86470798_a991_412f_a9bb_574001df871d / (mw62baa4b0_ed4e_4cdd_863a_998bbc70cd16 + mw86470798_a991_412f_a9bb_574001df871d)
   with mwe7780a86_7d44_4755_b877_e1157b1cafc5 (Vm4) = 11.6 nanomole/second, mw62baa4b0_ed4e_4cdd_863a_998bbc70cd16 (Km4) = 4.376 nanomole
5. mw10f4bf3e_6367_454e_b451_c53a0dd2fb9f: TNF => TNFR
   modifier: TNF
   rate = mw5a7ea0a4_c82f_404a_a5b5_43370e4b2740 * mw4535fcdd_0cf2_4ee4_8d52_eadd3c4fec92
   with mw5a7ea0a4_c82f_404a_a5b5_43370e4b2740 (Kf5) = 0.78 1/second
6. mw0c564439_a8e4_4373_bd67_2805c5625025: TNFR => TRAF-6
   modifier: TNFR
   rate = mw386f1a9e_d5dd_4239_bfc4_31a5113cc755 * mwab7d0cf5_ee7e_4d3f_998c_12cbba7a31e4 / (mw70bf4db7_5bcc_458f_8581_3d5cf2e06836 + mwab7d0cf5_ee7e_4d3f_998c_12cbba7a31e4)
   with mw386f1a9e_d5dd_4239_bfc4_31a5113cc755 (Vm6) = 0.57 nanomole/second, mw70bf4db7_5bcc_458f_8581_3d5cf2e06836 (Km6) = 7.3 nanomole
7. mw14c73f22_934d_4089_9888_965a6b4eae41: TNFR => TRADD
   modifier: TNFR
   rate = mw53a9157b_9b3a_4c43_8359_1037b0cdbeb5 * mwab7d0cf5_ee7e_4d3f_998c_12cbba7a31e4 / (mw5edee6e7_b8ae_47eb_ba8a_04ac815ebeaf + mwab7d0cf5_ee7e_4d3f_998c_12cbba7a31e4)
   with mw53a9157b_9b3a_4c43_8359_1037b0cdbeb5 (Vm7) = 0.66 nanomole/second, mw5edee6e7_b8ae_47eb_ba8a_04ac815ebeaf (Km7) = 3.8 nanomole
8. mw4c8cdac2_54bf_43d6_9edb_f63719848ee2: TNFR => CASP
   modifier: TNFR
   rate = mw847f8287_a68c_457b_ad05_0cb323062df2 * mwab7d0cf5_ee7e_4d3f_998c_12cbba7a31e4 / (mwc8eecacf_fa6b_4155_b51c_3468c82dc536 + mwab7d0cf5_ee7e_4d3f_998c_12cbba7a31e4)
   with mw847f8287_a68c_457b_ad05_0cb323062df2 (Vm8) = 0.15 nanomole/second, mwc8eecacf_fa6b_4155_b51c_3468c82dc536 (Km8) = 3.89 nanomole
9. mwb096fef3_fee4_49f6_aff5_90b05528af3b: IL-1 => IL-1R
   modifier: IL-1
   rate = mwdc106f77_c9d2_4f41_a258_b48b19dd5c58 * mwc2026454_debe_4dec_876b_cf45ed2b5901
   with mwdc106f77_c9d2_4f41_a258_b48b19dd5c58 (Kf9) = 1 1/second
10. mw98cc7d59_490c_4776_b657_5fb857c5b3ec: IL-1R => TRAF-6
   modifier: IL-1R
   rate = mw5a9f893b_4cfb_48f9_af69_bc0e1cba9b55 * mw204f32b2_a550_4b65_8b2c_2946cfd8e651 / (mw7f8d90a0_14dd_4c61_afb8_9254ef1fed41 + mw204f32b2_a550_4b65_8b2c_2946cfd8e651)
   with mw5a9f893b_4cfb_48f9_af69_bc0e1cba9b55 (Vm10) = 0.1 nanomole/second, mw7f8d90a0_14dd_4c61_afb8_9254ef1fed41 (Km10) = 4.6 nanomole
11. mw24fe0277_77a1_4164_b073_81b1150aae27: IL-1R => TRAF-2
   modifier: IL-1R
   rate = mwf79c4c2f_bceb_422e_8c4d_fb62b22aaa20 * mw204f32b2_a550_4b65_8b2c_2946cfd8e651 / (mw474d688d_2598_4326_aa6f_b8f04fb70382 + mw204f32b2_a550_4b65_8b2c_2946cfd8e651)
   with mwf79c4c2f_bceb_422e_8c4d_fb62b22aaa20 (Vm11) = 0.43 nanomole/second, mw474d688d_2598_4326_aa6f_b8f04fb70382 (Km11) = 2.63 nanomole
12. mwb7ba883b_cc4a_4258_8be5_805f37baee62: IL-1R => CASP
   modifier: IL-1R
   rate = mwbccc2d3c_2de0_4819_bcef_2366af24e2fd * mw204f32b2_a550_4b65_8b2c_2946cfd8e651 / (mwd0b69e12_01a2_4b54_9593_19408a02fdbe + mw204f32b2_a550_4b65_8b2c_2946cfd8e651)
   with mwbccc2d3c_2de0_4819_bcef_2366af24e2fd (Vm12) = 0.25 nanomole/second, mwd0b69e12_01a2_4b54_9593_19408a02fdbe (Km12) = 3.2 nanomole
13. mwb3db6ef3_6e39_41e1_ace1_d4e6e74dc072: TRAF-6 => ECSIT
   modifier: TRAF-6
   rate = mwfc24927e_b673_49e2_966b_e6fdd918d92e * mwde9f266b_e891_41cb_ab2a_d5dad0ab0679
   with mwfc24927e_b673_49e2_966b_e6fdd918d92e (Kf13) = 0.24 1/second
14. mw8b6428b1_7c1a_4f17_bba2_a381b08e347c: ECSIT => TAB2
   modifier: ECSIT
   rate = mwb645df4e_6365_4e4e_8fab_56157375d0ea * mwb93254c9_4f08_4834_a49a_cae881a3daa1 / (mwe066c0a1_9900_42ac_9ea1_74d780aedfcc + mwb93254c9_4f08_4834_a49a_cae881a3daa1)
   with mwb645df4e_6365_4e4e_8fab_56157375d0ea (Vm14) = 0.33 nanomole/second, mwe066c0a1_9900_42ac_9ea1_74d780aedfcc (Km14) = 0.9 nanomole
15. mw7658c132_b286_4e04_bddb_edfa1356deda: TAB2 => TAK1
   modifier: TAB2
   rate = mwfb87d62c_af5c_4037_9c63_4e0bc64ada24 * mw8da7aebf_15e8_41a1_a54c_9f9794270ec6 / (mw3d1ac45a_d947_4178_b459_0cb5d0117b98 + mw8da7aebf_15e8_41a1_a54c_9f9794270ec6)
   with mwfb87d62c_af5c_4037_9c63_4e0bc64ada24 (Vm15) = 2.11 nanomole/second, mw3d1ac45a_d947_4178_b459_0cb5d0117b98 (Km15) = 2 nanomole
16. mw9e4c4fd2_731b_4f84_8dbb_aa42f10a9f21: TAK1 => NIK
   modifier: TAK1
   rate = mwaeb4b764_b3c3_4f60_99f9_5dec0c369430 * mw3abf9361_f0f4_4fae_8352_be1aac0e23d3 / (mw925bd56e_efdb_4d1f_b744_136f8cd79912 + mw3abf9361_f0f4_4fae_8352_be1aac0e23d3)
   with mwaeb4b764_b3c3_4f60_99f9_5dec0c369430 (Vm16) = 1.14 nanomole/second, mw925bd56e_efdb_4d1f_b744_136f8cd79912 (Km16) = 2.4 nanomole
17. mwc31c58aa_d71b_4ca0_a86b_dfb0ea6b3f05: TAK1 => MKK4/7
   modifier: TAK1
   rate = mw9c71b3cd_4496_475f_bb88_0cff7c8ade21 * mw3abf9361_f0f4_4fae_8352_be1aac0e23d3 / (mw657ff1e6_9106_45d2_97d9_04d010d206b5 + mw3abf9361_f0f4_4fae_8352_be1aac0e23d3)
   with mw9c71b3cd_4496_475f_bb88_0cff7c8ade21 (Vm17) = 1.4 nanomole/second, mw657ff1e6_9106_45d2_97d9_04d010d206b5 (Km17) = 0.989 nanomole
18. mwd978af28_ca2c_4809_afeb_066d1b36321f: TAK1 => MKK3/6
   modifier: TAK1
   rate = mw7fb00c5e_dafe_484b_8a2c_d019fa2b3994 * mw3abf9361_f0f4_4fae_8352_be1aac0e23d3 / (mwef1cd3e6_a85c_4ec6_9555_4050232b90af + mw3abf9361_f0f4_4fae_8352_be1aac0e23d3)
   with mw7fb00c5e_dafe_484b_8a2c_d019fa2b3994 (Vm18) = 0.00179 nanomole/second, mwef1cd3e6_a85c_4ec6_9555_4050232b90af (Km18) = 0.00941 nanomole
19. mw73e702d0_ca4e_4f57_ae16_38d5bbff401b: TRADD => RIP
   modifier: TRADD
   rate = mwb830947c_33da_4f22_9049_df51071298f6 * mwaba648c3_0fbe_4730_9665_1ce08e8daea5 / (mwb361f6c2_1c39_4cc8_932c_1ca584bfa8c7 + mwaba648c3_0fbe_4730_9665_1ce08e8daea5)
   with mwb830947c_33da_4f22_9049_df51071298f6 (Vm19) = 0.22 nanomole/second, mwb361f6c2_1c39_4cc8_932c_1ca584bfa8c7 (Km19) = 5.4 nanomole
20. mw9b4714f5_eb00_4a06_b5ad_c2d1d4a03c28: RIP => TRAF-2
   modifier: RIP
   rate = mwf0b9c8cb_2159_4007_a889_c09cc11bd8d2 * mwbffc13a2_e7b8_4066_8a4f_a80e633fbf72 / (mwd78a5dfb_70c7_44c6_9e8f_9de237ad87d7 + mwbffc13a2_e7b8_4066_8a4f_a80e633fbf72)
   with mwf0b9c8cb_2159_4007_a889_c09cc11bd8d2 (Vm20) = 0.8 nanomole/second, mwd78a5dfb_70c7_44c6_9e8f_9de237ad87d7 (Km20) = 2.2 nanomole
21. mw6f823f73_e9f7_4042_a27b_6373d3471991: TRAF-2 => ASK1
   modifier: TRAF-2
   rate = mwf6ab9fdd_818c_4581_b25c_04a2efa474aa * mw620c50fb_bae0_412a_85fa_a5ca89b690e4 / (mwf1fd74cd_f3ca_4de1_b78d_52efab7fcce6 + mw620c50fb_bae0_412a_85fa_a5ca89b690e4)
   with mwf6ab9fdd_818c_4581_b25c_04a2efa474aa (Vm21) = 0.0017 nanomole/second, mwf1fd74cd_f3ca_4de1_b78d_52efab7fcce6 (Km21) = 4.83 nanomole
22. mw3f0f2f7b_ef56_4f9f_bc62_7e7f79669b28: TRAF-2 => MAP4K5
   modifier: TRAF-2
   rate = mw3fb7101d_8bf8_4b8e_9963_ee9ce7d35c8b * mw620c50fb_bae0_412a_85fa_a5ca89b690e4 / (mw4645ad74_0ed3_43aa_ac0d_58820be09d6e + mw620c50fb_bae0_412a_85fa_a5ca89b690e4)
   with mw3fb7101d_8bf8_4b8e_9963_ee9ce7d35c8b (Vm22) = 0.435 nanomole/second, mw4645ad74_0ed3_43aa_ac0d_58820be09d6e (Km22) = 2.3 nanomole
23. mw9c5d7ca9_fa08_41b1_9adc_5007c8beefa1: ASK1 => MKK3/6
   modifier: ASK1
   rate = mw604be5de_7ccc_407f_b66d_f64308c94e33 * mw5426f38e_7b56_4f4f_a7af_ee3da82fffea / (mw6c0ce5e4_d261_4a93_a8d0_cc45c890de16 + mw5426f38e_7b56_4f4f_a7af_ee3da82fffea)
   with mw604be5de_7ccc_407f_b66d_f64308c94e33 (Vm23) = 0.67 nanomole/second, mw6c0ce5e4_d261_4a93_a8d0_cc45c890de16 (Km23) = 0.97 nanomole
24. mw4083ace8_f413_4f73_95f1_d5da931f1091: MKK3/6 => p38 [cytoplasm]
   modifier: MKK3/6
   rate = mw57a5babb_9101_47c5_a794_3147ee3b030f * mw6c0fac8e_7303_4327_b5c9_958d5c86fa7e / (mw71bc8d87_77bd_43b8_8237_d26edd734766 + mw6c0fac8e_7303_4327_b5c9_958d5c86fa7e)
   with mw57a5babb_9101_47c5_a794_3147ee3b030f (Vm24) = 0.45 nanomole/second, mw71bc8d87_77bd_43b8_8237_d26edd734766 (Km24) = 3.05 nanomole
25. mwb888fb56_4242_4e96_a5fe_a3822ad6eb21: p38 [cytoplasm] => p38 [nucleus]
   modifier: p38 [cytoplasm]
   rate = mwa568e8ac_5aea_4076_a350_aabbd916280a * mwe7fa13a8_2948_49c5_a55a_52df07e4dbe5 / (mw3aad8216_ee0a_4c81_bfaa_c2a8339f4689 + mwe7fa13a8_2948_49c5_a55a_52df07e4dbe5)
   with mwa568e8ac_5aea_4076_a350_aabbd916280a (Vm25) = 0.227 nanomole/second, mw3aad8216_ee0a_4c81_bfaa_c2a8339f4689 (Km25) = 3.67 nanomole
26. mw1c06e4dc_83e9_4d66_b10a_5c7e567f0960: p38 [nucleus] => c-fos
   modifier: p38 [nucleus]
   rate = mwa3755d1f_8443_49b2_a7ff_e6038f4557bc * mw7e9aa052_15aa_4c07_83ce_28df3a1cdfa1
   with mwa3755d1f_8443_49b2_a7ff_e6038f4557bc (Kf26) = 0.5 1/second
27. mw5b08a269_5f94_4be6_9b42_5bb3bc81317e: MAP4K5 => MKK4/7
   modifier: MAP4K5
   rate = mwb4c16fa5_5c2a_4160_a19f_44da121b4b90 * mw6aae3358_8470_416f_bff0_fbcaa50cd01d / (mw25ffad8e_bb2d_4b50_8bd6_f86237744e28 + mw6aae3358_8470_416f_bff0_fbcaa50cd01d)
   with mwb4c16fa5_5c2a_4160_a19f_44da121b4b90 (Vm27) = 0.381 nanomole/second, mw25ffad8e_bb2d_4b50_8bd6_f86237744e28 (Km27) = 5.97 nanomole
28. mwda42fce1_b0d9_4b37_9f96_2f04bc2052e2: MKK4/7 => JNK [cytoplasm]
   modifier: MKK4/7
   rate = mw18ecd07b_21af_4882_8a38_487901ce328a * mwd8813764_c58d_48d0_b17a_5d127ce67f8a / (mw3e416fcf_f998_44ec_af1b_f7544bcbd5f5 + mwd8813764_c58d_48d0_b17a_5d127ce67f8a)
   with mw18ecd07b_21af_4882_8a38_487901ce328a (Vm28) = 0.32 nanomole/second, mw3e416fcf_f998_44ec_af1b_f7544bcbd5f5 (Km28) = 0.431 nanomole
29. mwfdb547a7_4369_45c4_9b5d_71e6f99c6775: JNK [cytoplasm] => JNK [nucleus]
   modifier: JNK [cytoplasm]
   rate = mw0f7d92ca_8548_48d7_b0ff_bf170e68e9e2 * mwa39e55d4_644b_4621_ae08_d705665747c4 / (mw16d6dfc8_f740_4bae_8375_e605a685aba1 + mwa39e55d4_644b_4621_ae08_d705665747c4)
   with mw0f7d92ca_8548_48d7_b0ff_bf170e68e9e2 (Vm29) = 1.3 nanomole/second, mw16d6dfc8_f740_4bae_8375_e605a685aba1 (Km29) = 5.63 nanomole
30. mwb1d72c18_60b2_43fb_b5bc_9d59f4ceb0cd: JNK [nucleus] => c-Jun
   modifier: JNK [nucleus]
   rate = mw993c4b61_ba4d_4f86_944f_57232aaf2fb1 * mw8556671d_17dc_40c5_9089_f753b6cb7551
   with mw993c4b61_ba4d_4f86_944f_57232aaf2fb1 (Kf30) = 0.2119 1/second